Protein: TYMS (thymidylate synthetase)
Species: Homo sapiens
Database: PhosphoSitePlus regulatory sites
Protein type: Cofactor and Vitamin Metabolism - one carbon pool by folate; DNA repair, damage; EC 2.1.1.45; METHYLTRANSFERASE; Methyltransferase; Mitochondrial; Nucleotide Metabolism - pyrimidine
UniProt: P04818

Modified sites with a known effect (5):
- S114 phosphorylation: KIWDANGsRDFLDSL | domain Thymidylat_synt | function: phosphorylation | note: reciprocal phosphorylation/O-GlcNAcylation with T306 O-GlcAc site | PMID 34845374
- S124 phosphorylation: FLDSLGFsTREEGDL | domain Thymidylat_synt | function: molecular association, regulation; enzymatic activity, inhibited; protein conformation | note: incorrect binding alignment of substrate dUMP and THF to phosphorylated TYMS | PMID 20430630
- T170 phosphorylation: RVIDTIKtNPDDRRI | domain Thymidylat_synt | function: phosphorylation | note: reciprocal phosphorylation/O-GlcNAcylation with T306 O-GlcAc site | PMID 34845374
- T251 O-GlcNAc: KPGDFIHtLGDAHIY | domain Thymidylat_synt | function: protein stabilization | protein binding: TYMS (induced) | note: dimer stabilization by intra- and inter-monomer interactions | PMID 34845374
- T306 O-GlcNAc: EGYNPHPtIKMEMAV | domain Thymidylat_synt | function: protein stabilization; phosphorylation | protein binding: TYMS (induced) | note: dimer stabilization by intra- and inter-monomer interactions; reciprocal phosphorylation/O-GlcNAcylation with T306 O-GlcAc site | PMID 34845374
